Syncrip (MGI:MGI:1891690)
Organism: Mus musculus
Type: Gene Ontology causal activity model

Annotated activities:
- Syncrip has poly(A) binding [direct assay: PMID 10734137]
Other statements:
- Syncrip (located in cytoplasm) [direct assay: PMID 10734137]